MNXR136293: isohexadecanoyl-lipoteichoic acid synthesis (n=24), linked, unsubstituted

Reaction: 24 CMP + Isohexadecanoyllipoteichoic acid (n=24), linked, unsubstituted = Diglucosyl-1,2 diisohexadecanoylglycerol + 24 CDP-glycerol
Not balanced or not checked.
Compounds:
- CMP (MNXM1103302; chebi:60377), C9H12N3O8P, charge -2, SMILES NC1=NC(=O)N([C@@H]2O[C@H](COP(=O)([O-])[O-])[C@@H](O)[C@H]2O)C=C1
- Isohexadecanoyllipoteichoic acid (n=24), linked, unsubstituted (MNXM5793; seedM:cpd15754)
- Diglucosyl-1,2 diisohexadecanoylglycerol (MNXM6243; seedM:cpd15736)
- CDP-glycerol (MNXM740148; chebi:58311), C12H19N3O13P2, charge -2, SMILES NC1=NC(=O)N([C@@H]2O[C@H](COP(=O)([O-])OP(=O)([O-])OC[C@H](O)CO)[C@@H](O)[C@H]2O)C=C1
EC numbers: 2.7.8.12 (teichoic acid poly(glycerol phosphate) polymerase)

The same reaction in each source database:
- ModelSEED rxn10297 (isohexadecanoyl-lipoteichoic acid synthesis (n=24), linked, unsubstituted): 24 CDPglycerol + Diglucosyl-1,2 diisohexadecanoylglycerol = 24 CMP + 24 H+ + Isohexadecanoyllipoteichoic acid (n=24), linked, unsubstituted
